Sulfide Oxidation

ModelSEED biochemistry holds 26 reactions in this class.

Broader classes: Sulfur Compound Metabolism; Inorganic Nutrient Metabolism; Degradation/Utilization/Assimilation

Pathways whose reactions all fall in this class (14):
- sulfide oxidation I (sulfide-quinone reductase) (1 reactions)
- sulfide oxidation II (sulfide dehydrogenase) (1 reactions)
- sulfide oxidation III (persulfide dioxygenase) (4 reactions)
- sulfide oxidation IV (metazoa) (6 reactions)
- sulfite oxidation I (1 reactions)
- sulfite oxidation III (2 reactions)
- sulfite oxidation IV (1 reactions)
- sulfite oxidation V (SoeABC) (1 reactions)
- sulfur oxidation I (aerobic) (3 reactions)
- sulfur oxidation II (Fe+3-dependent) (2 reactions)
- sulfur oxidation IV (intracellular sulfur) (9 reactions)
- superpathway of sulfide oxidation (Acidithiobacillus ferrooxidans) (10 reactions)
- superpathway of sulfide oxidation (phototrophic sulfur bacteria) (13 reactions)
- superpathway of sulfide oxidation (Starkeya novella) (5 reactions)